MNXR170290: reaction in the MetaNetX namespace

Reaction: nonanoate + H(+) + 1-octadecanoyl-sn-glycero-3-phosphocholine = 1-octadecanoyl-2-nonanoyl-sn-glycero-3-phosphocholine + H2O
Mass and charge balanced.
Compounds:
- nonanoate (MNXM12480; chebi:32361), C9H17O2, charge -1, SMILES CCCCCCCCC(=O)[O-]
- H(+) (MNXM1; mnx:PROTON), H, charge 1, SMILES [H+]
- 1-octadecanoyl-sn-glycero-3-phosphocholine (MNXM734086; chebi:73858), C26H54NO7P, charge 0, SMILES CCCCCCCCCCCCCCCCCC(=O)OC[C@@H](O)COP(=O)([O-])OCC[N+](C)(C)C
- 1-octadecanoyl-2-nonanoyl-sn-glycero-3-phosphocholine (MNXM745449; chebi:138214), C35H70NO8P, charge 0, SMILES CCCCCCCCCCCCCCCCCC(=O)OC[C@H](COP(=O)([O-])OCC[N+](C)(C)C)OC(=O)CCCCCCCC
- H2O (WATER; mnx:WATER), H2O, charge 0, SMILES [H]O[H]

The same reaction in each source database:
- Rhea 54472: 1-octadecanoyl-2-nonanoyl-sn-glycero-3-phosphocholine + H2O = nonanoate + 1-octadecanoyl-sn-glycero-3-phosphocholine + H(+)
